FMN regulon
Oceanobacillus iheyensis HTE831, RegPrecise 3

Biological process: Riboflavin biosynthesis
Effector: Flavin mononucleotide
Regulator family: RF00050
Regulog: FMN - Bacillales
Regulator type: RNA regulatory element
Size: 4 genes in 2 operons
Method: comparative genomics reconstruction; positions are relative to the first gene's start codon

Regulated operons:
- ribE-ribB-ribH. Element: GCTGTATGGATACGT... at -280 (score 113.1). Genes: ribE (OB3215): Riboflavin synthase alpha chain (EC 2.5.1.9); ribB (OB3214): 3,4-dihydroxy-2-butanone 4-phosphate synthase; ribH (OB3213): 6,7-dimethyl-8-ribityllumazine synthase (EC 2.5.1.9).
- ribU. Element: CGATCATGTTTGTGT... at -153 (score 113.9). Genes: ribU (OB2329): Substrate-specific component RibU of riboflavin ECF transporter.
